Pathway: L-threonine degradation via oxydo-reductase pathway
Organism: Mus musculus (Mouse)

Class: Amino-acid degradation

Sub-pathway: glycine from L-threonine
Step 1 of 2: L-threonine 3-dehydrogenase, mitochondrial, gene Tdh, UniProt Q8K3F7, EC 1.1.1.103
  L-threonine + NAD(+) = (2S)-2-amino-3-oxobutanoate + NADH + H(+) [RHEA:13161] PMID:26492815
  Location: Mitochondrion
  Evidence for the pathway: curator inference (PMID:26492815)
Step 2 of 2: 2-amino-3-ketobutyrate coenzyme A ligase, mitochondrial, gene Gcat, UniProt O88986, EC 2.3.1.29
  (2S)-2-amino-3-oxobutanoate + CoA => glycine + acetyl-CoA [RHEA:20736]
  Cofactors: pyridoxal 5'-phosphate
  Location: Mitochondrion. Nucleus
